Category: VPS13
Organism: Homo sapiens
Source: UniProt family, family

Members (4):
VPS13A, VPS13B, VPS13C, VPS13D